LINC00934 (Homo sapiens): relations recorded in Comparative Toxicogenomics Database

LINC00934 is affected by benzo[a]pyrene [PMID 27901495]; benzo[e]pyrene [PMID 30157460]; methapyrilene [PMID 30157460].